Polystyrenes (part 1 of 3)
Mus musculus, Comparative Toxicogenomics Database, MeSH D011137

Polystyrenes results in increased expression of mRNA:
- Arid5b, Bach1, Baz1a, C4a, Ccl2, Ccnl1, Ccnt2, Cobl, Cyp2d37-ps, Fam193b, Fbxl12, Fgfr1, Firre, Fnbp4, Grem2, Hnrnpdl, Il17ra, Il1r1, Leng8, Lrig1, Mdn1, Mettl25b, Mug3-ps, Pnisr, Rev1, Rrn3, Saa2, Sdad1, Srsf11, Stat3, Steap4, Tirap, Tmf1, Tnfaip3, Trmt13, Yod1, Zc3h7a, Zkscan7 (PMID 38291899)
- Il1b, Il6, Mapk1, Mapk14, Mapk9, Mlkl, Ripk1, Ripk3, Tnf (PMID 35833596)
- Mmp13, Mmp2, Timp2 (PMID 39551124)
- Prl2c2 (PMID 9006111)

Polystyrenes results in decreased expression of mRNA:
- Abhd6, Cavin2, Ccdc80, Ccn2, Cyp2c37, Cyp2c38, Dhrs7, G0s2, Gsto1, Hsd17b13, Ly6a, Mgst3, Pcp4l1, Pea15a, Plin5, Ptp4a3, Retsat, Septin4, Sgk1, Slc25a4, Slpi, Tor3a, Tpi1, Tpm2, Trib3 (PMID 38291899)
- Col1a1, Col3a1, Tgfb1 (PMID 37022104)
- Casp8, Fadd (PMID 35833596)

Polystyrenes results in increased expression of protein:
- Becn1, Cox4i1, Pink1, Sirt1, Sqstm1, Trp53 (PMID 37022104)
- Il1b, Il6, Mlkl, Ripk1, Ripk3, Tnf (PMID 35833596)
- Ccl2, Il10 (PMID 20851137)
- Cdkn1a, Cdkn2a (PMID 39551124)

Polystyrenes analog results in increased phosphorylation of protein:
- Akt1, Akt2, Akt3, Eif4ebp1, Mapk1, Mapk14, Mapk3, Mapk8, Mtor (PMID 36709824)

Polystyrenes results in increased phosphorylation of protein:
- Mapk1, Mapk3, Mapk8, Mapk9 (PMID 35833596)
- Rela (PMID 37022104)

Polystyrenes results in decreased expression of protein:
- Casp8, Fadd (PMID 35833596)
- Foxo3 (PMID 39551124)
- Pcna (PMID 39002813)

Polystyrenes analog results in increased expression of mRNA:
- Il10, Il6, Tnf (PMID 36503103)

Polystyrenes analog results in increased secretion of protein:
- Il10, Il6, Tnf (PMID 36503103)

Polystyrenes results in increased cleavage of protein:
- Casp3 (PMID 37022104)

Polystyrenes analog results in increased expression of protein:
- Hif1a (PMID 36709824)

Polystyrenes results in decreased phosphorylation of protein:
- Nfe2l2 (PMID 39551124)

Polystyrenes analog results in decreased expression of mRNA:
- Star (PMID 36709824)

Polystyrenes analog results in decreased expression of protein:
- Star (PMID 36709824)

Polystyrenes results in increased secretion of protein:
- Tnf (PMID 20705123)

Interactions in context:
- [Microplastics results in increased abundance of Polystyrenes] which results in decreased expression of ABHD2 mRNA (PMID 36167205)
- [Microplastics results in increased abundance of Polystyrenes] which results in decreased expression of ACOT1 mRNA (PMID 36167205)
- [Microplastics results in increased abundance of Polystyrenes] which results in decreased expression of ACOT3 mRNA (PMID 36167205)
- [Microplastics results in increased abundance of Polystyrenes] which results in decreased expression of ACOT4 mRNA (PMID 36167205)
- [Polystyrenes results in increased abundance of Microplastics] which results in decreased expression of ACOX1 mRNA (PMID 39864238)
- [Microplastics results in increased abundance of Polystyrenes] which results in increased expression of ACP3 mRNA (PMID 36167205)
- [Microplastics results in increased abundance of Polystyrenes] which results in decreased expression of ACSL1 mRNA (PMID 36167205)
- [Polystyrenes results in increased abundance of Microplastics] which results in increased expression of ACSL4 protein (PMID 39532264)
- [Microplastics results in increased abundance of Polystyrenes analog] which results in increased expression of ACTA2 mRNA (PMID 39053876)
- [Microplastics results in increased abundance of Polystyrenes] which results in increased expression of ACTA2 mRNA (PMID 39053876)
- [Microplastics results in increased abundance of Polystyrenes] which results in increased expression of ADARB1 mRNA (PMID 36167205)
- [Microplastics results in increased abundance of Polystyrenes] which results in increased expression of ADGRE1 mRNA (PMID 36167205)
- [Microplastics results in increased abundance of Polystyrenes] which results in increased expression of ADORA1 mRNA (PMID 36167205)
- [Microplastics results in increased abundance of Polystyrenes] which results in increased expression of ALDH1B1 mRNA (PMID 36167205)
- [Microplastics results in increased abundance of Polystyrenes] which results in decreased expression of AMD1 mRNA (PMID 36167205)
- [Microplastics results in increased abundance of Polystyrenes] which results in increased expression of AMDHD1 mRNA (PMID 36167205)
- [Microplastics results in increased abundance of Polystyrenes] which results in decreased expression of ANGPTL8 mRNA (PMID 36167205)
- [Microplastics results in increased abundance of Polystyrenes] which results in increased expression of ANK3 mRNA (PMID 36167205)
- [Microplastics results in increased abundance of Polystyrenes] which results in increased expression of AQP8 mRNA (PMID 36167205)
- [[Polystyrenes results in increased abundance of Microplastics] which co-treated with Diethylhexyl Phthalate] results in decreased expression of AQP9 mRNA (PMID 36174316)
- [Polystyrenes results in increased abundance of Microplastics] which results in decreased expression of ARG1 mRNA (PMID 39532264)
- [Microplastics results in increased abundance of Polystyrenes] which results in increased expression of ARL4D mRNA (PMID 36167205)
- [Microplastics results in increased abundance of Polystyrenes] which results in decreased expression of ATP2A2 mRNA (PMID 36167205)
- [Microplastics results in increased abundance of Polystyrenes] which results in decreased expression of ATP6-PS mRNA (PMID 36167205)
- [Microplastics results in increased abundance of Polystyrenes] which results in decreased expression of ATXN1 mRNA (PMID 36167205)
- [Microplastics results in increased abundance of Polystyrenes] which results in increased expression of AXL mRNA (PMID 36167205)
- [Microplastics results in increased abundance of Polystyrenes] which results in decreased expression of BAG3 mRNA (PMID 36167205)
- [Polystyrenes results in increased abundance of Microplastics] which results in increased expression of BAX mRNA (PMID 38735450)
- [Polystyrenes results in increased abundance of Microplastics] which results in increased expression of BAX protein (PMID 38735450)
- [Polystyrenes results in increased abundance of Microplastics] which results in decreased expression of BCL2 mRNA (PMID 38735450)
- [Polystyrenes results in increased abundance of Microplastics] which results in decreased expression of BCL2 protein (PMID 38735450)
- Polystyrenes promotes the reaction [[Cadmium Chloride results in increased abundance of Cadmium] which results in increased expression of BECN1 protein] (PMID 37022104)
- [Microplastics results in increased abundance of Polystyrenes] which results in increased expression of BMF mRNA (PMID 36167205)
- [Microplastics results in increased abundance of Polystyrenes] which results in decreased expression of BNIP3 mRNA (PMID 36167205)
- [Microplastics results in increased abundance of Polystyrenes] which results in increased expression of C1QA mRNA (PMID 36167205)
- [Microplastics results in increased abundance of Polystyrenes] which results in increased expression of C1QC mRNA (PMID 36167205)
- [Microplastics results in increased abundance of Polystyrenes] which results in decreased expression of CACYBP mRNA (PMID 36167205)
- [Microplastics results in increased abundance of Polystyrenes] which results in increased expression of CALCOCO1 mRNA (PMID 36167205)
- Polystyrenes promotes the reaction [[Cadmium Chloride results in increased abundance of Cadmium] which results in increased cleavage of CASP3 protein] (PMID 37022104)
- [Acetylcysteine results in decreased abundance of Reactive Oxygen Species] inhibits the reaction [Lipopolysaccharides promotes the reaction [Polystyrenes results in decreased expression of CASP8 mRNA]] (PMID 35833596)
- [Acetylcysteine results in decreased abundance of Reactive Oxygen Species] inhibits the reaction [Lipopolysaccharides promotes the reaction [Polystyrenes results in decreased expression of CASP8 protein]] (PMID 35833596)
- [Acetylcysteine results in decreased abundance of Reactive Oxygen Species] inhibits the reaction [Polystyrenes promotes the reaction [Lipopolysaccharides results in decreased expression of CASP8 mRNA]] (PMID 35833596)
- [Acetylcysteine results in decreased abundance of Reactive Oxygen Species] inhibits the reaction [Polystyrenes promotes the reaction [Lipopolysaccharides results in decreased expression of CASP8 protein]] (PMID 35833596)
- Lipopolysaccharides promotes the reaction [Polystyrenes results in decreased expression of CASP8 mRNA] (PMID 35833596)
- Lipopolysaccharides promotes the reaction [Polystyrenes results in decreased expression of CASP8 protein] (PMID 35833596)
- Polystyrenes promotes the reaction [Lipopolysaccharides results in decreased expression of CASP8 mRNA] (PMID 35833596)
- Polystyrenes promotes the reaction [Lipopolysaccharides results in decreased expression of CASP8 protein] (PMID 35833596)
- [Microplastics results in increased abundance of Polystyrenes] which results in decreased activity of CAT protein (PMID 39967350)
- Polystyrenes promotes the reaction [Lipopolysaccharides results in decreased activity of CAT protein] (PMID 35833596)
- [Microplastics results in increased abundance of Polystyrenes] which results in decreased expression of CCDC86 mRNA (PMID 36167205)
- [Microplastics results in increased abundance of Polystyrenes] which results in increased expression of CD163 mRNA (PMID 36167205)
- [Microplastics results in increased abundance of Polystyrenes] which results in increased expression of CD74 mRNA (PMID 36167205)
- [Microplastics results in increased abundance of Polystyrenes] which results in increased expression of CDC14B mRNA (PMID 36167205)
- [Microplastics results in increased abundance of Polystyrenes analog] which results in decreased expression of CDH1 protein (PMID 39053876)
- [Microplastics results in increased abundance of Polystyrenes] which results in decreased expression of CDH1 protein (PMID 39053876)
- [Microplastics results in increased abundance of Polystyrenes analog] which results in increased expression of CDKN1A protein (PMID 39053876)
- [Microplastics results in increased abundance of Polystyrenes] which results in increased expression of CDKN1A protein (PMID 39053876)
- [Polystyrenes results in increased abundance of Microplastics] which results in increased expression of CDKN2A protein (PMID 39864238)
- [Microplastics results in increased abundance of Polystyrenes] which results in increased expression of CECR2 mRNA (PMID 36167205)
- [[Polystyrenes results in increased abundance of Microplastics] which co-treated with Diethylhexyl Phthalate] results in decreased expression of CENPB mRNA (PMID 36174316)
- [Microplastics results in increased abundance of Polystyrenes] which results in decreased expression of CES1D mRNA (PMID 36167205)
- [Microplastics results in increased abundance of Polystyrenes] which results in increased expression of CHAC1 mRNA (PMID 36167205)
- [Microplastics results in increased abundance of Polystyrenes] which results in decreased expression of CHORDC1 mRNA (PMID 36167205)
- [Microplastics results in increased abundance of Polystyrenes] which results in decreased expression of CHRNA2 mRNA (PMID 36167205)
- [Microplastics results in increased abundance of Polystyrenes] which results in decreased expression of CLEC2D mRNA (PMID 36167205)
- [Microplastics results in increased abundance of Polystyrenes analog] which results in increased expression of COL1A1 mRNA (PMID 39053876)
- [Microplastics results in increased abundance of Polystyrenes] which results in increased expression of COL1A1 mRNA (PMID 39053876)
- [Microplastics results in increased abundance of Polystyrenes analog] which results in increased expression of COL3A1 mRNA (PMID 39053876)
- [Microplastics results in increased abundance of Polystyrenes] which results in increased expression of COL3A1 mRNA (PMID 39053876)
- Polystyrenes promotes the reaction [[Cadmium Chloride results in increased abundance of Cadmium] which results in decreased expression of COL3A1 mRNA] (PMID 37022104)
- [Microplastics results in increased abundance of Polystyrenes] which results in increased expression of COL4A2 mRNA (PMID 36167205)
- [Microplastics results in increased abundance of Polystyrenes] which results in decreased expression of COX1 mRNA (PMID 36167205)
- [Microplastics results in increased abundance of Polystyrenes] which results in decreased expression of COX3 mRNA (PMID 36167205)
- [Polystyrenes results in increased abundance of Microplastics] which results in decreased expression of CPT1B mRNA (PMID 39864238)
- [Microplastics results in increased abundance of Polystyrenes] which results in decreased expression of CRAT mRNA (PMID 36167205)
- [Microplastics results in increased abundance of Polystyrenes] which results in decreased expression of CRELD2 mRNA (PMID 36167205)
- [[Polystyrenes results in increased abundance of Microplastics] which co-treated with Diethylhexyl Phthalate] results in decreased expression of CRISP1 mRNA (PMID 36174316)
- [Microplastics results in increased abundance of Polystyrenes] which results in decreased expression of CRLS1 mRNA (PMID 36167205)
- [Microplastics results in increased abundance of Polystyrenes] which results in decreased expression of CRYBG3 mRNA (PMID 36167205)
- [Microplastics results in increased abundance of Polystyrenes] which results in increased expression of CSF1R mRNA (PMID 36167205)
- [Microplastics results in increased abundance of Polystyrenes] which results in increased expression of CTDSP2 mRNA (PMID 36167205)
- [Microplastics results in increased abundance of Polystyrenes analog] which results in increased expression of CTNNB1 protein (PMID 39053876)
- [Microplastics results in increased abundance of Polystyrenes] which results in increased expression of CTNNB1 protein (PMID 39053876)
- [Polystyrenes results in increased abundance of Microplastics] which results in increased expression of CXCL1 mRNA (PMID 39532264)
- [Polystyrenes results in increased abundance of Microplastics] which results in increased expression of CXCL15 mRNA (PMID 39864238)
- [Microplastics results in increased abundance of Polystyrenes] which results in decreased expression of CYP2C40 mRNA (PMID 36167205)
- [Microplastics results in increased abundance of Polystyrenes] which results in decreased expression of CYP2C67 mRNA (PMID 36167205)
- [Microplastics results in increased abundance of Polystyrenes] which results in decreased expression of CYP2C68 mRNA (PMID 36167205)
- [Microplastics results in increased abundance of Polystyrenes] which results in decreased expression of CYP2C69 mRNA (PMID 36167205)
- [Microplastics results in increased abundance of Polystyrenes] which results in decreased expression of CYP2E1 mRNA (PMID 36167205)
- [Microplastics results in increased abundance of Polystyrenes] which results in decreased expression of CYP4A10 mRNA (PMID 36167205)
- [Microplastics results in increased abundance of Polystyrenes] which results in decreased expression of CYP4A12B mRNA (PMID 36167205)
- [Microplastics results in increased abundance of Polystyrenes] which results in decreased expression of CYP4A31 mRNA (PMID 36167205)
- [Microplastics results in increased abundance of Polystyrenes] which results in decreased expression of CYP4A32 mRNA (PMID 36167205)
- [Microplastics results in increased abundance of Polystyrenes] which results in decreased expression of CYTB mRNA (PMID 36167205)
- [Microplastics results in increased abundance of Polystyrenes] which results in increased expression of DBP mRNA (PMID 36167205)
- [Microplastics results in increased abundance of Polystyrenes] which results in decreased expression of DDIT3 mRNA (PMID 36167205)
- [Microplastics results in increased abundance of Polystyrenes] which results in increased expression of DEPP1 mRNA (PMID 36167205)
- [Microplastics results in increased abundance of Polystyrenes] which results in increased expression of DMPK mRNA (PMID 36167205)
- [Microplastics results in increased abundance of Polystyrenes] which results in decreased expression of DNAJB1 mRNA (PMID 36167205)
- [Microplastics results in increased abundance of Polystyrenes] which results in decreased expression of DNAJB9 mRNA (PMID 36167205)
- [Microplastics results in increased abundance of Polystyrenes] which results in decreased expression of DNAJC3 mRNA (PMID 36167205)
- [Microplastics results in increased abundance of Polystyrenes] which results in decreased expression of DUSP1 mRNA (PMID 36167205)
- [Microplastics results in increased abundance of Polystyrenes] which results in decreased expression of DUSP6 mRNA (PMID 36167205)
- [Microplastics results in increased abundance of Polystyrenes] which results in increased expression of DYRK1B mRNA (PMID 36167205)
- [Microplastics results in increased abundance of Polystyrenes] which results in increased expression of EDF1 mRNA (PMID 36167205)
- [Microplastics results in increased abundance of Polystyrenes] which results in increased expression of EGR1 mRNA (PMID 36167205)
- [Microplastics results in increased abundance of Polystyrenes] which results in decreased expression of EIF1A mRNA (PMID 36167205)
- Acetylcysteine inhibits the reaction [Polystyrenes analog results in increased phosphorylation of EIF4EBP1 protein] (PMID 36709824)
- Sirolimus inhibits the reaction [Polystyrenes analog results in increased phosphorylation of EIF4EBP1 protein] (PMID 36709824)
- [Microplastics results in increased abundance of Polystyrenes] which results in increased expression of ERBB3 mRNA (PMID 36167205)
- [Microplastics results in increased abundance of Polystyrenes] which results in increased expression of ETFB mRNA (PMID 36167205)
- [Microplastics results in increased abundance of Polystyrenes] which results in increased expression of FABP1 mRNA (PMID 36167205)
- [Acetylcysteine results in decreased abundance of Reactive Oxygen Species] inhibits the reaction [Lipopolysaccharides promotes the reaction [Polystyrenes results in decreased expression of FADD mRNA]] (PMID 35833596)
- [Acetylcysteine results in decreased abundance of Reactive Oxygen Species] inhibits the reaction [Lipopolysaccharides promotes the reaction [Polystyrenes results in decreased expression of FADD protein]] (PMID 35833596)
- [Acetylcysteine results in decreased abundance of Reactive Oxygen Species] inhibits the reaction [Polystyrenes promotes the reaction [Lipopolysaccharides results in decreased expression of FADD mRNA]] (PMID 35833596)
- [Acetylcysteine results in decreased abundance of Reactive Oxygen Species] inhibits the reaction [Polystyrenes promotes the reaction [Lipopolysaccharides results in decreased expression of FADD protein]] (PMID 35833596)
- Lipopolysaccharides promotes the reaction [Polystyrenes results in decreased expression of FADD mRNA] (PMID 35833596)
- Lipopolysaccharides promotes the reaction [Polystyrenes results in decreased expression of FADD protein] (PMID 35833596)
- Polystyrenes promotes the reaction [Lipopolysaccharides results in decreased expression of FADD mRNA] (PMID 35833596)
- Polystyrenes promotes the reaction [Lipopolysaccharides results in decreased expression of FADD protein] (PMID 35833596)
- [Microplastics results in increased abundance of Polystyrenes] which results in increased expression of FADS3 mRNA (PMID 36167205)
- [Microplastics results in increased abundance of Polystyrenes] which results in decreased expression of FAM98A mRNA (PMID 36167205)
- [Polystyrenes results in increased abundance of Microplastics] which results in increased expression of FASN mRNA (PMID 39864238)
- [Microplastics results in increased abundance of Polystyrenes] which results in increased expression of FBF1 mRNA (PMID 36167205)
- [Microplastics results in increased abundance of Polystyrenes] which results in decreased expression of FICD mRNA (PMID 36167205)
- [Microplastics results in increased abundance of Polystyrenes] which results in increased expression of FKBP2 mRNA (PMID 36167205)
- [Microplastics results in increased abundance of Polystyrenes analog] which results in increased expression of FN1 mRNA (PMID 39053876)
- [Microplastics results in increased abundance of Polystyrenes] which results in increased expression of FN1 mRNA (PMID 39053876)
- [Microplastics results in increased abundance of Polystyrenes] which results in increased expression of FNIP2 mRNA (PMID 36167205)
- [Polystyrenes results in increased abundance of Microplastics] which results in decreased expression of FTH1 mRNA (PMID 39532264)
- [Polystyrenes results in increased abundance of Microplastics] which results in decreased expression of FTH1 protein (PMID 39532264)
- [Polystyrenes results in increased abundance of Microplastics] which results in decreased expression of FTL mRNA (PMID 39532264)
- [Polystyrenes results in increased abundance of Microplastics] which results in decreased expression of FTL protein (PMID 39532264)
- [Microplastics results in increased abundance of Polystyrenes] which results in decreased expression of G0S2 mRNA (PMID 36167205)
- [Microplastics results in increased abundance of Polystyrenes] which results in decreased expression of GDE1 mRNA (PMID 36167205)
- [Polystyrenes results in increased abundance of Microplastics] which results in decreased expression of GFRA1 mRNA (PMID 38735450)
- [Microplastics results in increased abundance of Polystyrenes analog] which results in increased expression of GLB1 protein (PMID 39053876)
- [Microplastics results in increased abundance of Polystyrenes] which results in increased expression of GLB1 protein (PMID 39053876)
- [Polystyrenes results in increased abundance of Microplastics] which results in increased expression of GLB1 protein (PMID 39864238)
- [Microplastics results in increased abundance of Polystyrenes] which results in decreased expression of GMPS mRNA (PMID 36167205)
- [Microplastics results in increased abundance of Polystyrenes] which results in increased expression of GNAT1 mRNA (PMID 36167205)
- [Microplastics results in increased abundance of Polystyrenes] which results in decreased expression of GNL3 mRNA (PMID 36167205)
- [Microplastics results in increased abundance of Polystyrenes] which results in increased expression of GPT protein (PMID 39967350)
- [Polystyrenes results in increased abundance of Microplastics] which results in increased expression of GPT protein (PMID 39864238)
- [Polystyrenes results in increased abundance of Microplastics] which results in decreased expression of GPX1 mRNA (PMID 39532264)
- [Polystyrenes results in increased abundance of Microplastics] which results in decreased expression of GPX4 protein (PMID 39532264, 39864238)
- [Microplastics results in increased abundance of Polystyrenes] which results in increased expression of H2-AB1 mRNA (PMID 36167205)
- [Microplastics results in increased abundance of Polystyrenes analog] which results in increased expression of H2AX protein (PMID 39053876)
- [Microplastics results in increased abundance of Polystyrenes] which results in decreased expression of H2AX mRNA (PMID 36167205)
- [Microplastics results in increased abundance of Polystyrenes] which results in increased expression of H2AX protein (PMID 39053876)
- [Microplastics results in increased abundance of Polystyrenes] which results in decreased expression of HACL1 mRNA (PMID 36167205)
- [Microplastics results in increased abundance of Polystyrenes] which results in increased expression of HAL mRNA (PMID 36167205)
- [Microplastics results in increased abundance of Polystyrenes] which results in decreased expression of HBA-A2 mRNA (PMID 36167205)
- [Microplastics results in increased abundance of Polystyrenes] which results in decreased expression of HERPUD1 mRNA (PMID 36167205)
- 2-amino-3-(4'-N,N-bis(2-chloroethyl)amino)phenylpropionic acid N-oxide inhibits the reaction [Polystyrenes analog results in increased expression of HIF1A protein] (PMID 36709824)
- Acetylcysteine inhibits the reaction [Polystyrenes analog results in increased expression of HIF1A protein] (PMID 36709824)
- Cycloheximide inhibits the reaction [Polystyrenes analog results in increased expression of HIF1A protein] (PMID 36709824)
- Sirolimus inhibits the reaction [Polystyrenes analog results in increased expression of HIF1A protein] (PMID 36709824)
- [Polystyrenes results in increased abundance of Microplastics] which results in increased expression of HMOX1 protein (PMID 39864238)
- [Microplastics results in increased abundance of Polystyrenes] which results in decreased expression of HSD17B11 mRNA (PMID 36167205)
- [Microplastics results in increased abundance of Polystyrenes] which results in increased expression of HSD3B3 mRNA (PMID 36167205)
- [Microplastics results in increased abundance of Polystyrenes] which results in decreased expression of HSDL2 mRNA (PMID 36167205)
- [Microplastics results in increased abundance of Polystyrenes] which results in decreased expression of HSP90AA1 mRNA (PMID 36167205)
- [Microplastics results in increased abundance of Polystyrenes] which results in decreased expression of HSP90AB1 mRNA (PMID 36167205)
- [Microplastics results in increased abundance of Polystyrenes] which results in decreased expression of HSPA5 mRNA (PMID 36167205)
- [Microplastics results in increased abundance of Polystyrenes] which results in decreased expression of HSPA8 mRNA (PMID 36167205)
- [Microplastics results in increased abundance of Polystyrenes] which results in decreased expression of HSPB1 mRNA (PMID 36167205)
- Polystyrenes inhibits the reaction [[Cadmium Chloride results in increased abundance of Cadmium] which results in decreased expression of HSPD1 protein] (PMID 37022104)
- [Microplastics results in increased abundance of Polystyrenes] which results in decreased expression of HSPH1 mRNA (PMID 36167205)
- [Microplastics results in increased abundance of Polystyrenes] which results in increased expression of HYKK mRNA (PMID 36167205)
- [Microplastics results in increased abundance of Polystyrenes] which results in increased expression of IGFBP5 mRNA (PMID 36167205)
- [Microplastics results in increased abundance of Polystyrenes] which results in increased expression of and results in increased secretion of IL10 protein (PMID 39265698)
- [Polystyrenes results in increased abundance of Microplastics] which results in decreased expression of IL10 mRNA (PMID 39532264)
- [Polystyrenes results in increased abundance of Microplastics] which results in decreased expression of IL13 mRNA (PMID 39532264)
- [Acetylcysteine results in decreased abundance of Reactive Oxygen Species] inhibits the reaction [Lipopolysaccharides promotes the reaction [Polystyrenes results in increased expression of IL1B mRNA]] (PMID 35833596)
- [Acetylcysteine results in decreased abundance of Reactive Oxygen Species] inhibits the reaction [Lipopolysaccharides promotes the reaction [Polystyrenes results in increased expression of IL1B protein]] (PMID 35833596)
- [Acetylcysteine results in decreased abundance of Reactive Oxygen Species] inhibits the reaction [Polystyrenes promotes the reaction [Lipopolysaccharides results in increased expression of IL1B mRNA]] (PMID 35833596)
- [Acetylcysteine results in decreased abundance of Reactive Oxygen Species] inhibits the reaction [Polystyrenes promotes the reaction [Lipopolysaccharides results in increased expression of IL1B protein]] (PMID 35833596)
- Lipopolysaccharides promotes the reaction [Polystyrenes results in increased expression of IL1B mRNA] (PMID 35833596)
- Lipopolysaccharides promotes the reaction [Polystyrenes results in increased expression of IL1B protein] (PMID 35833596)
- [Microplastics results in increased abundance of Polystyrenes analog] which results in increased expression of IL1B protein (PMID 39053876)
- Polystyrenes promotes the reaction [Lipopolysaccharides results in increased expression of IL1B mRNA] (PMID 35833596)
- Polystyrenes promotes the reaction [Lipopolysaccharides results in increased expression of IL1B protein] (PMID 35833596)
- [Polystyrenes results in increased abundance of Microplastics] which results in increased expression of IL1B mRNA (PMID 39864238)
- [Microplastics results in increased abundance of Polystyrenes] which results in decreased expression of IL1R1 mRNA (PMID 36167205)
- [Polystyrenes results in increased abundance of Microplastics] which results in decreased expression of IL4 mRNA (PMID 39532264)
- [Polystyrenes results in increased abundance of Microplastics] which results in decreased expression of IL4 protein (PMID 39532264)
- [Acetylcysteine results in decreased abundance of Reactive Oxygen Species] inhibits the reaction [Lipopolysaccharides promotes the reaction [Polystyrenes results in increased expression of IL6 mRNA]] (PMID 35833596)
- [Acetylcysteine results in decreased abundance of Reactive Oxygen Species] inhibits the reaction [Lipopolysaccharides promotes the reaction [Polystyrenes results in increased expression of IL6 protein]] (PMID 35833596)
- [Acetylcysteine results in decreased abundance of Reactive Oxygen Species] inhibits the reaction [Polystyrenes promotes the reaction [Lipopolysaccharides results in increased expression of IL6 mRNA]] (PMID 35833596)
